5 reactions in ModelSEED biochemistry, ordered through shared intermediates.

1. S-Adenosyl-L-homocysteine homocysteinylribohydrolase (rxn00143): H2O + S-Adenosyl-homocysteine <=> Adenine + S-Ribosylhomocysteine. EC 3.2.2.9; dG'0 -0.1 +/- 0.7 kcal/mol (eQuilibrator)
2. S-ribosylhomocysteine lyase (rxn05958): S-Ribosylhomocysteine => Homocysteine + 4-5-dihydroxy-2-3-pentanedione. EC 4.4.1.21; dG'0 -3.5 +/- 0.7 kcal/mol (eQuilibrator)
3. RXN-10015.c (rxn20806): 4-5-dihydroxy-2-3-pentanedione => (2R,4S)-2-methyl-2,4-dihydroxydihydrofuran-3-one. dG'0 -5.1 +/- 0.4 kcal/mol (eQuilibrator)
4. RXN-10017.c (rxn20808): (2R,4S)-2-methyl-2,3,3,4-tetrahydroxytetrahydrofuran => H2O + (2R,4S)-2-methyl-2,4-dihydroxydihydrofuran-3-one
5. RXN-7605.c (rxn24326): S-Adenosyl-L-methionine + Demethylated-methyl-acceptors <=> S-Adenosyl-homocysteine + Methylated-methyl-acceptors. EC 2.1.1.-

The MetaCyc pathway above is autoinducer AI-2 biosynthesis I.
Classes: Autoinducer Biosynthesis; Secondary Metabolite Biosynthesis